RHEA:50764: 4-amino-anhydrotetracycline N(4)-methyltransferase

Enzyme classification: EC 2.1.1.335, 4-amino-anhydrotetracycline N(4)-methyltransferase
Equation: 4-amino-4-dedimethylamino-anhydrotetracycline + S-adenosyl-L-methionine = 4-methylamino-4-dedimethylamino-anhydrotetracycline + S-adenosyl-L-homocysteine + H(+)
Left side:
- 4-amino-4-dedimethylamino-anhydrotetracycline [4-amino-4-de(dimethylamino)anhydrotetracycline zwitterion]: CHEBI:133697; formula C20H18N2O7, charge 0; SMILES Cc1c2c(c(O)c3c(O)cccc13)C(=O)[C@]1(O)C(=O)C(C(N)=O)=C([O-])[C@@H]([NH3+])[C@@H]1C2
- S-adenosyl-L-methionine [S-adenosyl-L-methionine zwitterion]: CHEBI:59789; formula C15H23N6O5S, charge 1; SMILES C[S+](CC[C@H]([NH3+])C(=O)[O-])C[C@H]1O[C@@H](n2cnc3c(N)ncnc32)[C@H](O)[C@@H]1O
Right side:
- 4-methylamino-4-dedimethylamino-anhydrotetracycline [desmethylanhydrotetracycline zwitterion]: CHEBI:133696; formula C21H20N2O7, charge 0; SMILES C[NH2+][C@@H]1C([O-])=C(C(N)=O)C(=O)[C@@]2(O)C(=O)c3c(c(C)c4cccc(O)c4c3O)C[C@@H]12
- S-adenosyl-L-homocysteine [S-adenosyl-L-homocysteine zwitterion]: CHEBI:57856; formula C14H20N6O5S, charge 0; SMILES Nc1ncnc2c1ncn2[C@@H]1O[C@H](CSCC[C@H]([NH3+])C(=O)[O-])[C@@H](O)[C@H]1O
- H(+) [hydron]: CHEBI:15378; formula H, charge 1; SMILES [H+]
Reaction SMILES (left to right): [H][C@@]12CC3=C(\C)C4=C(C(O)=CC=C4)/C(O)=C\3C(=O)[C@]1(O)C(=O)C(C(N)=O)=C([O-])[C@H]2[NH3+].C[S+](CC[C@H]([NH3+])C(=O)[O-])C[C@H]1O[C@@H](N2C=NC3=C2N=CN=C3N)[C@H](O)[C@@H]1O>>[H][C@@]12CC3=C(\C)C4=C(C(O)=CC=C4)/C(O)=C\3C(=O)[C@]1(O)C(=O)C(C(N)=O)=C([O-])[C@H]2[NH2+]C.NC1=NC=NC2=C1N=CN2[C@@H]1O[C@H](CSCC[C@H]([NH3+])C(=O)[O-])[C@@H](O)[C@H]1O.[H+]
Status: approved, chemically balanced.
Cross-references: MetaCyc RXN-17977; KEGG R11520

Enzymes curated in Swiss-Prot (1 proteins, 1 organisms):
- Streptomyces rimosus: oxyT, N,N-dimethyltransferase OxyT (Q3S8P6; experimental; PMID:18422316)

Literature: PMID:18422316
